MNXR148898: reaction in the MetaNetX namespace

Reaction: Phosphatidylglycerol + Aminoacyl-tRNA = tRNA + Aminoacyl-phosphatidylglycerol
Mass and charge balanced.
Compounds:
- Phosphatidylglycerol (MNXM1107660; keggC:C00344), C8H13O10P*2, charge 0, SMILES [*]C(=O)OC[C@H](COP(=O)(O)OC[C@@H](O)CO)OC([*])=O
- Aminoacyl-tRNA (MNXM735612; keggC:C05156), C17H27NO17P2*4, charge 0, SMILES [*][C@H](N)C(=O)O[C@H]1[C@@H](O)[C@H]([*])O[C@@H]1COP(=O)(O)O[C@H]1[C@@H](O)[C@H]([*])O[C@@H]1COP(=O)(O)O[C@H]1[C@@H](O)[C@H]([*])O[C@@H]1CO
- tRNA (MNXM91319; keggC:C00066), C15H25O16P2*3, charge 0, SMILES [*][C@@H]1O[C@H](COP(=O)(O)O[C@H]2[C@@H](O)[C@H]([*])O[C@@H]2COP(=O)(O)O[C@H]2[C@@H](O)[C@H]([*])O[C@@H]2CO)[C@@H](O)[C@H]1O
- Aminoacyl-phosphatidylglycerol (MNXM93172; keggC:C05976), C10H15NO11P*3, charge 0, SMILES [*]C(=O)OC[C@H](COP(=O)(O)OC[C@@H](O)COC(=O)[C@H]([*])N)OC([*])=O

The same reaction in each source database:
- KEGG R04684: Aminoacyl-tRNA + Phosphatidylglycerol <=> Aminoacyl-phosphatidylglycerol + tRNA
